RHEA:70379: 3-oxosphinganine + tetradecanoyl-CoA = N-tetradecanoyl-3-oxosphinganine + CoA + H(+)

Left side:
- 3-oxosphinganine [3-dehydrosphinganinium(1+)]: CHEBI:58299; formula C18H38NO2, charge 1; SMILES CCCCCCCCCCCCCCCC(=O)[C@@H]([NH3+])CO
- tetradecanoyl-CoA [myristoyl-CoA(4−)]: CHEBI:57385; formula C35H58N7O17P3S, charge -4; SMILES CCCCCCCCCCCCCC(=O)SCCNC(=O)CCNC(=O)[C@H](O)C(C)(C)COP(=O)([O-])OP(=O)([O-])OC[C@H]1O[C@@H](n2cnc3c(N)ncnc32)[C@H](O)[C@@H]1OP(=O)([O-])[O-]
Right side:
- N-tetradecanoyl-3-oxosphinganine [N-myristoyl-3-ketodihydrosphingosine]: CHEBI:189536; formula C32H63NO3, charge 0; SMILES CCCCCCCCCCCCCCCC(=O)[C@H](CO)NC(=O)CCCCCCCCCCCCC
- CoA [coenzyme A(4−)]: CHEBI:57287; formula C21H32N7O16P3S, charge -4; SMILES CC(C)(COP(=O)([O-])OP(=O)([O-])OC[C@H]1O[C@@H](n2cnc3c(N)ncnc32)[C@H](O)[C@@H]1OP(=O)([O-])[O-])[C@@H](O)C(=O)NCCC(=O)NCCS
- H(+) [hydron]: CHEBI:15378; formula H, charge 1; SMILES [H+]
Reaction SMILES (left to right): CCCCCCCCCCCCCCCC(=O)[C@@H]([NH3+])CO.CCCCCCCCCCCCCC(=O)SCCNC(=O)CCNC(=O)[C@H](O)C(C)(C)COP(=O)([O-])OP(=O)([O-])OC[C@H]1O[C@@H](N2C=NC3=C2N=CN=C3N)[C@H](O)[C@@H]1OP(=O)([O-])[O-]>>CCCCCCCCCCCCCCCC(=O)[C@H](CO)NC(=O)CCCCCCCCCCCCC.CC(C)(COP(=O)([O-])OP(=O)([O-])OC[C@H]1O[C@@H](N2C=NC3=C2N=CN=C3N)[C@H](O)[C@@H]1OP(=O)([O-])[O-])[C@@H](O)C(=O)NCCC(=O)NCCS.[H+]
Status: approved, chemically balanced.
Specific form of: 3-oxosphinganine + a fatty acyl-CoA = N-acyl-3-oxosphinganine + CoA + H(+) (RHEA:70359)

Enzymes curated in Swiss-Prot (1 proteins, 1 organisms):
- Caulobacter vibrioides (strain NA1000 / CB15N) (Caulobacter crescentus): bcerS, Bacterial ceramide synthase (A0A0H3C8X0; physiological direction left-to-right; experimental; PMID:34969973)

Literature: PMID:34969973
